Data on one enzyme class from the literature (BRENDA) (part 1 of 2)
Reaction: L-phenylalanine = trans-cinnamate + NH3

Reaction and mechanism:
- L-phenylalanine = trans-cinnamate + NH3 (ordered uni-bi reaction sequence); Rhodotorula glutinis [Abell 1987]

Natural substrates and products:
- L-phenylalanine -> trans-cinnamate + NH3 (enzyme of the phenylpropanoid pathway); Sorghum bicolor [Jun 2018]
- L-phenylalanine <=> (E)-cinnamate + NH3; Rhodotorula glutinis, Glycine max [Alunni 2003, Khan 2003]
- L-phenylalanine <=> trans-cinnamate + NH3 (key gateway enzyme linking the phenylpropanoid secondary pathway to primary metabolism); Rhodotorula toruloides [Kong 2015]
- L-tyrosine -> trans-p-hydroxycinnamate + NH3; Sorghum bicolor [Jun 2018]

Substrates and products:
- no substrate: L-histidine; Phanerodontia chrysosporium [Xue 2007]
- wild type enzyme and mutants show no catalytic activity with His; Sorghum bicolor [Jun 2018]
- 2-chloro-trans-cinnamate + NH3 -> 2-chloro-L-phenylalanine (51.4% conversion); Rhodotorula toruloides [Dressen 2017]
- 2-fluoro-trans-cinnamate + NH3 -> 2-fluoro-L-phenylalanine (94.3% conversion); Rhodotorula toruloides [Dressen 2017]
- 2-hydroxy-trans-cinnamate + NH3 -> 2-hydroxy-L-phenylalanine (15.7% conversion); Rhodotorula toruloides [Dressen 2017]
- 2-methoxy-trans-cinnamate + NH3 -> 2-methoxy-L-phenylalanine (64.9% conversion); Rhodotorula toruloides [Dressen 2017]
- 3-chloro-trans-cinnamate + NH3 -> 3-chloro-L-phenylalanine (71.6% conversion); Rhodotorula toruloides [Dressen 2017]
- 3-fluoro-trans-cinnamate + NH3 -> 3-fluoro-L-phenylalanine (61.5% conversion); Rhodotorula toruloides [Dressen 2017]
- 3-hydroxy-trans-cinnamate + NH3 -> 3-hydroxy-L-phenylalanine (30.3% conversion); Rhodotorula toruloides [Dressen 2017]
- 3-methoxy-4-hydroxy-trans-cinnamate + NH3 -> 3-methoxy-4-hydroxy-L-phenylalanine (60.3% conversion); Rhodotorula toruloides [Dressen 2017]
- 3-methoxy-trans-cinnamate + NH3 -> 3-methoxy-L-phenylalanine (77.8% conversion); Rhodotorula toruloides [Dressen 2017]
- 4-fluoro-trans-cinnamate + NH3 -> 4-fluoro-L-phenylalanine (57.5% conversion); Rhodotorula toruloides [Dressen 2017]
- 4-hydroxy-trans-cinnamate + NH3 -> 4-hydroxy-L-phenylalanine (61.1% conversion); Rhodotorula toruloides [Dressen 2017]
- 4-methoxy-trans-cinnamate + NH3 -> 4-methoxy-L-phenylalanine (0.7% conversion); Rhodotorula toruloides [Dressen 2017]
- L-DOPA -> 3,4-dihydroxy-trans-cinnamate + NH3; Sorghum bicolor [Jun 2018]
- L-DOPA -> ?; Sorghum bicolor [Jun 2018]
- L-Phe -> (E)-cinnamate + NH3; Triticum aestivum, Sporidiobolus pararoseus, Rhodotorula glutinis, Helianthus annuus, Zea mays, Glycine max, Echinochloa crus-galli, Cyperus rotundus, Sorghum halepense, Nectria cinnabarina, Rhodotorula toruloides, Leptosphaeria maculans, Bambusa oldhamii [Camm 1973, Hanson 1981, Jorrin 1988, Fritz 1976, Jangaard 1974, Parkhurst 1972, Hodgins 1972, Vance 1975, Adachi 1990, Dahiya 1993, Hsieh 2010]
- L-Phe <=> (E)-cinnamate + NH3; Rhodotorula glutinis [Abell 1987]
- L-phenylalanine -> (E)-cinnamate + NH3; Rhodotorula glutinis, Glycine max, Cutaneotrichosporon cutaneum, Phanerodontia chrysosporium [Alunni 2003, Khan 2003, Vannelli 2007, Xue 2007]
- L-phenylalanine -> trans-cinnamate + NH3; Rhodotorula glutinis, Rhodotorula toruloides, Rhodotorula toruloides NBRC 0559, Sorghum bicolor [MacDonald 2016, Castaneda 2015, Jun 2018]
- L-phenylalanine <=> (E)-cinnamate + NH3; Rhodotorula glutinis, Rhodotorula glutinis RE4607095D [Wall 2008]
- L-phenylalanine <=> trans-cinnamate + NH3; Rhodotorula toruloides [Kong 2015]
- L-phenylalanine <=> trans-cinnamate + NH3 (the bifunctional enzyme shows KM-values for L-Phe and L-Tyr in the same order of magnitude); Rhodotorula toruloides [Dressen 2017]
- L-Tyr -> 4-coumarate + NH3; Sporidiobolus pararoseus [Parkhurst 1972]
- L-Tyr -> p-coumarate + NH3; Bambusa oldhamii [Hsieh 2010]
- L-tyrosine -> p-coumarate + NH3; Triticum aestivum, Rhodotorula glutinis [Camm 1973, Fritz 1976]
- L-tyrosine -> p-coumarate + NH3 (50% of the activity with L-Phe); Rhodotorula toruloides [Adachi 1990]
- L-tyrosine -> p-coumarate + NH3 (L-Tyr); Rhodotorula glutinis, Rhodotorula toruloides [Abell 1987, Adachi 1990]
- L-tyrosine -> p-coumarate + NH3 (substrate binding is cooperative, nH 2.6); Cutaneotrichosporon cutaneum [Vannelli 2007]
- L-tyrosine -> p-hydroxycinnamic acid + NH3; Rhodotorula glutinis, Phanerodontia chrysosporium [Xue 2007]
- L-tyrosine -> trans-p-hydroxycinnamate + NH3; Rhodotorula glutinis [Trotman 2007, MacDonald 2016]
- L-tyrosine -> trans-p-hydroxycinnamate + NH3 (the bifunctional enzyme shows KM-values for L-Phe and L-Tyr in the same order of magnitude); Rhodotorula toruloides [Dressen 2017]
- L-tyrosine methyl ester -> 4-hydroxycinnamic acid methyl ester + NH3; Rhodotorula glutinis [MacDonald 2016]
- trans-cinnamate + NH3 <=> L-Phe; Rhodotorula glutinis [Abell 1987]
- trans-cinnamate + NH3 <=> L-phenylalanine; Rhodotorula glutinis, Rhodotorula glutinis RE4607095D, Rhodotorula toruloides [Wall 2008, Kong 2015]
- trans-cinnamate + NH3 <=> L-phenylalanine (83.3% conversion); Rhodotorula toruloides [Dressen 2017]

Cofactors:
- 3,5-dihydro-5-methylidene-4H-imidazol-4-one (prosthetic group); Sorghum bicolor [Jun 2018]
- 3,5-dihydro-5-methylidene-4H-imidazol-4-one (the cofactor is regenerated during the reaction cycle and thus does not require external cofactor regeneration); Rhodotorula toruloides [Dressen 2017]

Metals and ions:
- Ba2+ (slight stimulation); Helianthus annuus [Jorrin 1988]
- Mg2+ (slight stimulation); Helianthus annuus [Jorrin 1988]

Activators (+):
- chitohexaose hydrochloride (chitosan hexamer, activation of PAL in leaves); Glycine max [Khan 2003]
- chitopentaose hydrochloride (chitosanpentamer, activation of PAL in leaves); Glycine max [Khan 2003]
- chitotetraose hydrochloride (chitosan tetramer, activation of PAL in leaves); Glycine max [Khan 2003]
- hexa-N-acetyl-chitohexaose (chitin hexamer, activation of PAL in leaves); Glycine max [Khan 2003]
- Mn2+ (stabilization of enzyme); Rhodotorula glutinis [Wall 2008]
- penta-N-acetyl-chitopentaose (chitin tetramer, activation of PAL in leaves); Glycine max [Khan 2003]
- tetra-N-acetyl-chitotetraose (chitin pentamer, activation of PAL in leaves); Glycine max [Khan 2003]

Inhibitors (-):
- not inhibited by p-cresol; Rhodotorula glutinis [Alunni 2003]
- 2-hydroxycinnamic acid; Sporidiobolus pararoseus [Parkhurst 1972]
- 4-coumarate; Sporidiobolus pararoseus, Rhodotorula glutinis, Leptosphaeria maculans [Camm 1973, Abell 1987, Dahiya 1993]
- 5,5'-dithiobis(2-nitrobenzoate); Rhodotorula glutinis [Hodgins 1972]
- Acetic anhydride; Helianthus annuus, Rhodotorula glutinis [Jorrin 1988, Hodgins 1972]
- Aminooxyacetate; Helianthus annuus [Jorrin 1988]
- benzyl alcohol; Sporidiobolus pararoseus [Parkhurst 1972]
- Br- (competitive); Rhodotorula glutinis [Hodgins 1972]
- caffeate; Leptosphaeria maculans [Dahiya 1993]
- Cinnamic acid; Sporidiobolus pararoseus, Leptosphaeria maculans [Camm 1973, Parkhurst 1972, Dahiya 1993]
- Cinnamic acid (trans-cinnamic acid); Rhodotorula glutinis [Abell 1987]
- Cl- (competitive); Rhodotorula glutinis [Hodgins 1972]
- CN-; Sporidiobolus pararoseus [Camm 1973]
- CN- (NaCN); Rhodotorula glutinis [Hodgins 1972]
- CN- (the substrate analog DL-2-hydroxyphenylalanine or cinnamate protects); Sporidiobolus pararoseus [Parkhurst 1972]
- Co2+ (strong); Helianthus annuus [Jorrin 1988]
- Cu2+ (strong); Helianthus annuus [Jorrin 1988]
- D-Phe; Helianthus annuus, Rhodotorula glutinis, Leptosphaeria maculans [Jorrin 1988, Abell 1987, Dahiya 1993]
- dihydrocaffeic acid; Leptosphaeria maculans [Dahiya 1993]
- DL-2-hydroxyphenylalanine; Rhodotorula glutinis [Hodgins 1972]
- Fe3+ (strong); Helianthus annuus [Jorrin 1988]
- fluorophenylalanine; Triticum aestivum [Camm 1973]
- Gly; Sporidiobolus pararoseus [Parkhurst 1972]
- glycine (3.54 mM, 50% inhibition); Rhodotorula glutinis [Alunni 2003]
- Hg2+ (HgCl2); Rhodotorula toruloides [Adachi 1990]
- Hg2+ (strong); Helianthus annuus [Jorrin 1988]
- I- (competitive); Rhodotorula glutinis [Hodgins 1972]
- L-beta-phenyllactic acid; Sporidiobolus pararoseus [Parkhurst 1972]
- L-phenylserine; Helianthus annuus [Jorrin 1988]
- m-cresol (9.9 mM, 50% inhibition); Rhodotorula glutinis [Alunni 2003]
- m-cresol/glycine (0.387 mM, 50% inhibition, strong synergistic inhibition); Rhodotorula glutinis [Alunni 2003]
- NEM; Rhodotorula glutinis [Hodgins 1972]
- Ni2+ (strong); Helianthus annuus [Jorrin 1988]
- o-Cresol (2.93 mM, 50% inhibition); Rhodotorula glutinis [Alunni 2003]
- o-cresol/glycine (0.078 mM, 50% inhibition, strong synergistic inhibition); Rhodotorula glutinis [Alunni 2003]
- p-chloromercuribenzoate; Rhodotorula toruloides [Adachi 1990]
- p-cresol/glycine (1.03 mM, 50% inhibition); Rhodotorula glutinis [Alunni 2003]
- p-hydroxymercuribenzoate; Rhodotorula glutinis [Hodgins 1972]
- phenol (3.89 mM, 50% inhibition); Rhodotorula glutinis [Alunni 2003]
- phenol/glycine (0.056 mM 50% inhibition, strong synergistic inhibition); Rhodotorula glutinis [Alunni 2003]
- phenylpyruvate; Helianthus annuus, Leptosphaeria maculans [Jorrin 1988, Dahiya 1993]
- trinitrobenzene sulfonic acid; Sporidiobolus pararoseus [Parkhurst 1972]
- trinitrobenzene sulfonic acid (2,4,6-trinitrobenzenesulfonic acid); Rhodotorula glutinis [Hodgins 1972]
- Tyr (D-Tyr; m-Try); Triticum aestivum [Camm 1973]
- Tyr (L-Tyr); Helianthus annuus [Jorrin 1988]
- Zn2+ (weak); Helianthus annuus [Jorrin 1988]

Ki:
- 0.014 mM for phenol/glycine (25°C, pH 8.8); Rhodotorula glutinis [Alunni 2003]
- 0.038 mM for o-cresol/glycine (25°C, pH 8.8); Rhodotorula glutinis [Alunni 2003]
- 0.3 mM for m-cresol/glycine (25°C, pH 8.8); Rhodotorula glutinis [Alunni 2003]
- 0.8 mM for o-Cresol (25°C, pH 8.8); Rhodotorula glutinis [Alunni 2003]
- 1.2 mM for glycine (25°C, pH 8.8); Rhodotorula glutinis [Alunni 2003]
- 2.1 mM for phenol (25°C, pH 8.8); Rhodotorula glutinis [Alunni 2003]
- 2.85 mM for m-cresol (25°C, pH 8.8); Rhodotorula glutinis [Alunni 2003]

KM:
- 0.044 mM for L-tyrosine (pH 9.5, 35°C); Phanerodontia chrysosporium [Xue 2007]
- 0.06 mM for L-tyrosine (pH 8.0, 30°C, mutant enzyme); Sorghum bicolor [Jun 2018]
- 0.0677 mM for L-tyrosine (pH 9.5); Rhodotorula glutinis [Xue 2007]
- 0.085 mM for L-Tyr; Sporidiobolus pararoseus [Parkhurst 1972]
- 0.097 mM for L-Tyr (pH 8.5, 37°C); Bambusa oldhamii [Hsieh 2010]
- 0.12 mM for L-phenylalanine (pH 8.0, 30°C, wild-type enzyme); Sorghum bicolor [Jun 2018]
- 0.126 mM for L-phenylalanine (pH 9.5); Rhodotorula glutinis [Xue 2007]
- 0.15 mM for L-Tyr; Rhodotorula glutinis [Abell 1987]
- 0.159 mM for Phe; Leptosphaeria maculans [Dahiya 1993]
- 0.161 mM for L-phenylalanine (pH 9.5, 35°C); Phanerodontia chrysosporium [Xue 2007]
- 0.18 mM for L-Tyr; Rhodotorula toruloides [Adachi 1990]
- 0.183 mM for L-phenylalanine (pH 8.5); Rhodotorula glutinis [Xue 2007]
- 0.21 mM for L-tyrosine (pH 8.8, 30°C); Rhodotorula toruloides [Dressen 2017]
- 0.23 mM for L-tyrosine (pH 8.0, 30°C, mutant enzyme); Sorghum bicolor [Jun 2018]
- 0.25 mM for L-Phe; Rhodotorula glutinis [Hanson 1981, Abell 1987]
- 0.27 mM for L-Phe; Helianthus annuus [Jorrin 1988]
- 0.29 mM for L-Phe; Rhodotorula toruloides [Adachi 1990]
- 0.3 mM for L-Phe; Sporidiobolus pararoseus [Parkhurst 1972]
- 0.34 mM for L-tyrosine (pH 8.0, 30°C, wild-type enzyme); Sorghum bicolor [Jun 2018]
- 0.4 mM for L-Dopa (pH 8.0, 30°C, wild-type enzyme); Sorghum bicolor [Jun 2018]
- 0.42 mM for L-phenylalanine (pH 8.0, 30°C, mutant enzyme); Sorghum bicolor [Jun 2018]
- 0.432 mM for L-tyrosine (pH 8.5); Cutaneotrichosporon cutaneum [Vannelli 2007]
- 0.54 mM for L-phenylalanine (pH 8.8, 30°C); Rhodotorula toruloides [Dressen 2017]
- 0.615 mM for L-tyrosine (pH 8.5); Rhodotorula glutinis [Xue 2007]
- 0.93 mM for trans-cinnamate (pH 10, 30°C); Rhodotorula toruloides [Dressen 2017]
- 2.07 mM for L-Phe (pH 8.5, 37°C); Bambusa oldhamii [Hsieh 2010]
- 2.33 mM for L-phenylalanine (pH 8.5); Cutaneotrichosporon cutaneum [Vannelli 2007]
- 2.57 mM for L-tyrosine (pH 8.0, 30°C, mutant enzyme); Sorghum bicolor [Jun 2018]
- 2.89 mM for L-phenylalanine (pH 8.0, 30°C, mutant enzyme); Sorghum bicolor [Jun 2018]
- 3170 mM for NH3; Rhodotorula glutinis [Abell 1987]
- 4.02 mM for L-tyrosine (pH 8.0, 30°C, mutant enzyme); Sorghum bicolor [Jun 2018]
- 4.2 mM for trans-cinnamate; Rhodotorula glutinis [Abell 1987]

kcat:
- 0.17 s-1 for L-tyrosine (pH 8.0, 30°C, mutant enzyme); Sorghum bicolor [Jun 2018]
- 0.3 s-1 for L-Dopa (pH 8.0, 30°C, wild-type enzyme); Sorghum bicolor [Jun 2018]
- 0.31 s-1 for L-phenylalanine (pH 8.0, 30°C, wild-type enzyme); Sorghum bicolor [Jun 2018]
- 0.37 s-1 for L-phenylalanine (pH 8.0, 30°C); Sorghum bicolor [Jun 2018]
- 0.53 s-1 for L-tyrosine (pH 8.5); Rhodotorula glutinis [Xue 2007]
- 0.54 s-1 for L-Tyr (pH 8.5, 37°C); Bambusa oldhamii [Hsieh 2010]
- 0.93 s-1 for L-tyrosine (pH 9.5); Rhodotorula glutinis [Xue 2007]
- 1.02 s-1 for L-tyrosine (pH 8.8, 30°C); Rhodotorula toruloides [Dressen 2017]
- 1.04 s-1 for trans-cinnamate (pH 10, 30°C); Rhodotorula toruloides [Dressen 2017]
- 1.11 s-1 for L-phenylalanine (pH 8.0, 30°C, mutant enzyme); Sorghum bicolor [Jun 2018]
- 1.3 s-1 for L-tyrosine (pH 9.5, 35°C); Phanerodontia chrysosporium [Xue 2007]
- 1.44 s-1 for L-tyrosine (pH 8.5); Cutaneotrichosporon cutaneum [Vannelli 2007]
- 1.53 s-1 for L-phenylalanine (pH 9.5); Rhodotorula glutinis [Xue 2007]
- 1.6 s-1 for L-phenylalanine (pH 8.5); Rhodotorula glutinis [Xue 2007]
- 1.76 s-1 for L-tyrosine (pH 8.0, 30°C, wild-type enzyme); Sorghum bicolor [Jun 2018]
- 1.97 s-1 for L-tyrosine (pH 8.0, 30°C, mutant enzyme); Sorghum bicolor [Jun 2018]
- 16.32 s-1 for L-Phe (pH 8.5, 37°C); Bambusa oldhamii [Hsieh 2010]
- 2.01 s-1 for L-tyrosine (pH 8.0, 30°C, mutant enzyme); Sorghum bicolor [Jun 2018]
- 2.34 s-1 for L-tyrosine (pH 8.0, 30°C); Sorghum bicolor [Jun 2018]
- 3.3 s-1 for L-phenylalanine (pH 9.5, 35°C); Phanerodontia chrysosporium [Xue 2007]
- 5.99 s-1 for L-phenylalanine (pH 8.8, 30°C); Rhodotorula toruloides [Dressen 2017]
- 9.8 s-1 for L-phenylalanine (pH 8.5); Cutaneotrichosporon cutaneum [Vannelli 2007]

kcat/KM:
- 0.38 mM-1 s-1 for L-phenylalanine (pH 8.0, 30°C, mutant enzyme); Sorghum bicolor [Jun 2018]
- 0.58 mM-1 s-1 for L-tyrosine (pH 8.0, 30°C, mutant enzyme); Sorghum bicolor [Jun 2018]
- 0.72 mM-1 s-1 for L-tyrosine (pH 8.0, 30°C, mutant enzyme); Sorghum bicolor [Jun 2018]
- 0.76 mM-1 s-1 for L-Dopa (pH 8.0, 30°C, wild-type enzyme); Sorghum bicolor [Jun 2018]
- 0.78 mM-1 s-1 for L-tyrosine (pH 8.0, 30°C, mutant enzyme); Sorghum bicolor [Jun 2018]
- 0.89 mM-1 s-1 for L-phenylalanine (pH 8.0, 30°C, mutant enzyme); Sorghum bicolor [Jun 2018]
- 1.11 mM-1 s-1 for trans-cinnamate (pH 10, 30°C); Rhodotorula toruloides [Dressen 2017]
- 11.03 mM-1 s-1 for L-phenylalanine (pH 8.8, 30°C); Rhodotorula toruloides [Dressen 2017]
- 2.52 mM-1 s-1 for L-phenylalanine (pH 8.0, 30°C, wild-type enzyme); Sorghum bicolor [Jun 2018]
- 32.29 mM-1 s-1 for L-tyrosine (pH 8.0, 30°C, mutant enzyme); Sorghum bicolor [Jun 2018]
- 4.92 mM-1 s-1 for L-tyrosine (pH 8.8, 30°C); Rhodotorula toruloides [Dressen 2017]
- 5.18 mM-1 s-1 for L-tyrosine (pH 8.0, 30°C, wild-type enzyme); Sorghum bicolor [Jun 2018]
- 5.56 mM-1 s-1 for L-Tyr (pH 8.5, 37°C); Bambusa oldhamii [Hsieh 2010]
- 7.88 mM-1 s-1 for L-Phe (pH 8.5, 37°C); Bambusa oldhamii [Hsieh 2010]

Specific activity:
- 0.33 µmol/min/mg (pH 8.5); Cutaneotrichosporon cutaneum [Vannelli 2007]
- 2.5 µmol/min/mg; Rhodotorula glutinis [Fritz 1976]

Function:
- metabolism (enzyme of the phenylpropanoid pathway); Sorghum bicolor [Jun 2018]
- metabolism (key gateway enzyme linking the phenylpropanoid secondary pathway to primary metabolism); Rhodotorula toruloides [Kong 2015]

Source tissue:
- hypocotyl; Helianthus annuus [Jorrin 1988]
- leaf; Glycine max [Khan 2003]
- mycelium; Leptosphaeria maculans [Dahiya 1993]
- shell; Bambusa oldhamii [Hsieh 2010]
- shoot (in shoot and branch shoot, mainly loclaized to sclerenchymal cells); Bambusa oldhamii [Hsieh 2010]

Variants:
- F102Y (the turnover rate for L-Tyr is improved 3.6fold, whereas the turnover rate for L-Phe is unaffected. Km values for both L-Tyr and L-Phe are increased by 7.6- and 24fold, respectively, which causes reduced enzyme efficiency for both substrates); Sorghum bicolor [Jun 2018]
- H123F (the mutant shows 6.2fold elevation in catalytic efficiency (kcat/Km) for L-Phe, mainly due to a 5.7fold decrease in Km. The mutant enzyme loses activity for L-Tyr. The loss of polarity in the H123F mutant orients both L-Tyr and L-Phe in similar positions, where the ortho-carbon is closer to the methylidene carbon of 4-methylidene-imidazole-5-one); Sorghum bicolor [Jun 2018]
- H123Y (the catalytic efficiency of the mutant enzyme for L-Phe is reduced, mainly due to a 10fold decrease in the turnover rate. The H123Y mutant also loses activity against L-Tyr); Sorghum bicolor [Jun 2018]
- K443E (the mutant enzyme shows no measurable activity against any of the three substrates, L-Phe, L-Tyr, and L-His); Sorghum bicolor [Jun 2018]
- R123A (modest improvements in resistance against protease inactivation); Rhodotorula toruloides [Kong 2015]
- R123H (modest improvements in resistance against protease inactivation); Rhodotorula toruloides [Kong 2015]
- R123Q (modest improvements in resistance against protease inactivation); Rhodotorula toruloides [Kong 2015]
- Y110A (modest improvements in resistance against protease inactivation); Rhodotorula toruloides [Kong 2015]
- Y110H (modest improvements in resistance against protease inactivation); Rhodotorula toruloides [Kong 2015]
- Y110L (modest improvements in resistance against protease inactivation); Rhodotorula toruloides [Kong 2015]
- Y96F (the mutant enzyme displays only trace amounts of activity for both L-Tyr and L-Phe); Sorghum bicolor [Jun 2018]

Subunits:
- x * 70000, SDS-PAGE; Phanerodontia chrysosporium [Xue 2007]
- x * 83000, SDS-PAGE; Rhodotorula glutinis [Hanson 1981]
- dimer (2 * 80000, SDS-PAGE); Rhodotorula toruloides [Adachi 1990]
- tetramer; Rhodotorula toruloides [Kong 2015]
- tetramer (2 * 58000 + 2 * 68000, SDS-PAGE); Helianthus annuus [Jorrin 1988]
- tetramer (4 * 73500, SDS-PAGE); Cutaneotrichosporon cutaneum [Vannelli 2007]
- tetramer (4 * 75711, calculated); Bambusa oldhamii [Hsieh 2010]
- tetramer (4 * 86000, SDS-PAGE); Leptosphaeria maculans [Dahiya 1993]

Molecular weight:
- 165000 Da (gel filtration, equilibrium sedimentation); Rhodotorula toruloides [Adachi 1990]
- 248000 Da (non-denaturing PAGE); Helianthus annuus [Jorrin 1988]
- 250000 Da (gel filtration); Helianthus annuus [Jorrin 1988]
- 275000 Da (sucrose density gradient centrifugation); Sporidiobolus pararoseus [Parkhurst 1972]
- 275000-300000 Da; Rhodotorula glutinis [Hanson 1981]
- 290000 Da (gel filtration); Bambusa oldhamii [Hsieh 2010]
- 294000 Da (PAGE); Cutaneotrichosporon cutaneum [Vannelli 2007]
- 300000 Da (gel filtration); Sporidiobolus pararoseus [Parkhurst 1972]
- 330000 Da (gel filtration); Leptosphaeria maculans [Dahiya 1993]
- 58000 Da (2 * 58000 + 2 * 68000, SDS-PAGE); Helianthus annuus [Jorrin 1988]
- 68000 Da (2 * 58000 + 2 * 68000, SDS-PAGE); Helianthus annuus [Jorrin 1988]
- 70000 Da (x * 70000, SDS-PAGE); Phanerodontia chrysosporium [Xue 2007]
- 73500 Da (4 * 73500, SDS-PAGE); Cutaneotrichosporon cutaneum [Vannelli 2007]
- 75600 Da (recombinant enzyme); Sorghum bicolor [Jun 2018]
- 75711 Da (4 * 75711, calculated); Bambusa oldhamii [Hsieh 2010]
- 80000 Da (2 * 80000, SDS-PAGE); Rhodotorula toruloides [Adachi 1990]
- 83000 Da (x * 83000, SDS-PAGE); Rhodotorula glutinis [Hanson 1981]
- 86000 Da (4 * 86000, SDS-PAGE); Leptosphaeria maculans [Dahiya 1993]

pH optimum:
- 10.5 (amination activity); Rhodotorula toruloides [Dressen 2017]
- 7.5 (deamination activity); Rhodotorula toruloides [Dressen 2017]
- 8 (assay at); Sorghum bicolor [Jun 2018]
- 8.5; Rhodotorula toruloides [Adachi 1990]
- 8.5 (35°C); Phanerodontia chrysosporium [Xue 2007]
- 8.5 (assay at); Rhodotorula toruloides [Castaneda 2015]
- 8.5 (synthesis of p-hydroxycinnamic acid methyl ester); Rhodotorula glutinis [MacDonald 2016]
- 8.8; Helianthus annuus, Leptosphaeria maculans [Jorrin 1988, Dahiya 1993]
- 9; Bambusa oldhamii [Hsieh 2010]

pH range:
- 10 (80% of maximum activity); Phanerodontia chrysosporium [Xue 2007]
- 12 (12% of maximum activity); Phanerodontia chrysosporium [Xue 2007]
- 8-9.5 (above 88% of maximum activity); Phanerodontia chrysosporium [Xue 2007]

Temperature optimum:
- 30 °C (assay at); Rhodotorula toruloides, Sorghum bicolor [Castaneda 2015, Jun 2018]
- 37 °C (synthesis of p-hydroxycinnamic acid methyl ester); Rhodotorula glutinis [MacDonald 2016]
- 50 °C; Bambusa oldhamii [Hsieh 2010]
- 55 °C; Helianthus annuus [Jorrin 1988]
- 55-60 °C (deamination activity); Rhodotorula toruloides [Dressen 2017]

Temperature range:
- 30-55 °C (increase of deamination activity from 30°C-55°C); Rhodotorula toruloides [Dressen 2017]

pI:
- 5.8 (isoelectric focusing); Cutaneotrichosporon cutaneum [Vannelli 2007]

Thermal stability:
- L-Phe increases thermostability; Rhodotorula toruloides [Adachi 1990]
- 30 °C (half-life: 9.7 days); Rhodotorula toruloides [Dressen 2017]
- 50 °C (10 min, stable); Rhodotorula toruloides [Adachi 1990]
- 60 °C (3 h, no loss of activity, 4 h, 72% residual activity); Phanerodontia chrysosporium [Xue 2007]
- 60 °C (4 h, 10% residual activity); Rhodotorula glutinis [Xue 2007]
- 70 °C (10 min, complete inactivation); Rhodotorula toruloides [Adachi 1990]

Storage:
- -60°C, enzyme concentration 20-40 mg/ml, stable for 6 months; Rhodotorula glutinis [Abell 1987]
- -80°C, 50 mM Tris, pH 8.5, 25% glycerol, stable; Phanerodontia chrysosporium [Xue 2007]
- 0-2°C, 50 mM Tris/HCl, 0.01% Mn2+, pH 8.8, whole cells retain 85% of initial enzyme activity for at least 12 weeks; Rhodotorula glutinis [Wall 2008]
- 4°C, 50 mM Tris, pH 8.5, stable for at least a month; Phanerodontia chrysosporium [Xue 2007]
- 4°C, stable for at least 1 month; Rhodotorula toruloides [Adachi 1990]

Crystal structure:
- hanging-drop vapor-diffusion method; Sorghum bicolor [Jun 2018]

Cloning:
- controlled expression in Escherichia coli to mitigate product toxicity; Rhodotorula glutinis, Phanerodontia chrysosporium [Xue 2007]
- expression in Escherichia coli; Rhodotorula glutinis, Bambusa oldhamii, Sorghum bicolor [Trotman 2007, Hsieh 2010, Jun 2018]
- expression in Escherichia coli BL21 (DE3); Rhodotorula toruloides [Dressen 2017]
- expression in Pseudomonas putida strain S12; Pseudomonas putida [Verhoef 2010]

Purification:
- partial; Rhodotorula toruloides [Castaneda 2015]

Application:
- analysis (rapid quantization of Phe and Tyr in plasma and serum from subjects with phenylketonuria); Rhodotorula glutinis [Abell 1987]
- food industry (the enzyme is a useful biocatalyst for removal of L-phenylalanine from protein hydrolysates, which can be evaluated as potential ingredients in foodstuffs for phenylketonuria patients. The enzyme is also capable to catalyze the deamination of L-tyrosine to p-coumaric acid but at a substantially low reaction rate. Therefore, the final content of L-Tyr in samples treated with L-phenylalanine ammonia-lyase should be analyzed in each case and taken in consideration to avoid its deficiency in phenylketonuria patients); Rhodotorula toruloides [Castaneda 2015]
- medicine (enzyme substitution therapy for the treatment of phenylketonuria); Rhodotorula toruloides [Kong 2015]
- nutrition (the enzyme is a useful biocatalyst for removal of L-phenylalanine from protein hydrolysates, which can be evaluated as potential ingredients in foodstuffs for phenylketonuria patients. The enzyme is also capable to catalyze the deamination of L-tyrosine to p-coumaric acid but at a substantially low reaction rate. Therefore, the final content of L-Tyr in samples treated with L-phenylalanine ammonia-lyase should be analyzed in each case and taken in consideration to avoid its deficiency in phenylketonuria patients); Rhodotorula toruloides [Castaneda 2015]
- pharmacology (enzyme substitution therapy for the treatment of phenylketonuria); Rhodotorula toruloides [Kong 2015]
- pharmacology (the enzyme is a useful biocatalyst for removal of L-phenylalanine from protein hydrolysates, which can be evaluated as potential ingredients in foodstuffs for phenylketonuria patients. The enzyme is also capable to catalyze the deamination of L-tyrosine to p-coumaric acid but at a substantially low reaction rate. Therefore, the final content of L-Tyr in samples treated with L-phenylalanine ammonia-lyase should be analyzed in each case and taken in consideration to avoid its deficiency in phenylketonuria patients); Rhodotorula toruloides [Castaneda 2015]
- synthesis (immobilization of Escherichia coli cells stably expressing the enzyme on calcium alginate beads for use in batch coversion of L-tyrosine to p-hydroxycinnamic acid. Immobilization and controlling of pH value to 9.8 results in stabilization. In 1 l batch reactions, 50 g/l tyrosine can be converted to 39 g/l p-hydroxycinnamic acid); Rhodotorula glutinis [Trotman 2007]
- synthesis (reconstructed phenylpropanoid pathway in engineered Escherichia coli or Saccharomyces cerevisiae leads to the biosynthesis of a wide range of phenylpropanoid-derived compounds, including pinocembrin, naringenin, styrene, 2',4',6'-trihydroxydihydrochalcone, trans-resveratrol, trans-cinnamic acid, p-coumarate, p-hydroxystyrene); Rhodotorula toruloides [Kong 2015]
- synthesis (synthesis of p-hydroxycinnamic acid methyl ester, which shows antibacterial activity); Rhodotorula glutinis [MacDonald 2016]
- synthesis (use of enzyme for synthesis of optically pure L-phenylalanine from trans-cinnamate); Rhodotorula glutinis [Wall 2008]

Enzyme: EC 4.3.1.25: phenylalanine/tyrosine ammonia-lyase.
Class: Lyases > Carbon-nitrogen lyases > Ammonia-lyases
Synonyms: EC 4.3.1.5, PAL, PAL/TAL, PAL4, phenylalanine-tyrosine ammonia lyase, PTAL, RtPAL, Sb04g026510, Sb06g022740, SbPAL1
BRENDA pathways: phenylpropanoid biosynthesis; suberin monomers biosynthesis
KEGG pathways: Biosynthesis of secondary metabolites; Phenylalanine metabolism; Phenylpropanoid biosynthesis; Tyrosine metabolism
MetaCyc pathways: avenanthramide biosynthesis; benzoate biosynthesis II (CoA-independent, non-beta-oxidative); cinnamoyl-CoA biosynthesis; coumarins biosynthesis (engineered); ephedrine biosynthesis; naringenin biosynthesis (engineered); phenylpropanoid biosynthesis, initial reactions; rosmarinic acid biosynthesis I; suberin monomers biosynthesis
Protein:
- Sporidiobolus pararoseus, Triticum aestivum, Rhodotorula glutinis, Helianthus annuus, Cyperus rotundus, Echinochloa crus-galli, Glycine max, Sorghum halepense, Zea mays, Leptosphaeria maculans, Cutaneotrichosporon cutaneum, Phanerodontia chrysosporium, Pseudomonas putida, Pseudomonas putida S12 [Camm 1973, Hanson 1981, Jorrin 1988, Abell 1987, Fritz 1976, Jangaard 1974, Parkhurst 1972, Hodgins 1972, Dahiya 1993, Alunni 2003, Trotman 2007, Vannelli 2007, Xue 2007, Verhoef 2010, MacDonald 2016]
- IFO 0559; Rhodotorula toruloides [Adachi 1990]
- Merr.cv. OAC Bayfield; Glycine max [Khan 2003]
- enzyme expression is induced up to 3fold by presence of L-isoleucine, L-phenylalanine or L-tyrosine in growth medium. The presence of trans-cinnamic acid suppresses enzyme expression; Rhodotorula glutinis [Wall 2008]
- PAL (P11544); Rhodotorula toruloides, Rhodotorula toruloides NBRC 0559 [Dressen 2017, Castaneda 2015, Kong 2015]
- PAL4 (D5KS97) (isoform PAL4); Bambusa oldhamii [Hsieh 2010]
- SORBI_3004G220300 (C5XXT8), SORBI_3006G148800 (C5YCD6); Sorghum bicolor [Jun 2018]

References:
[Camm 1973] Camm, E.L.; Towers, G.H.N. Phenylalanine ammonia lyase (1973), Phytochemistry, 12, 961-973.
[Hanson 1981] Hanson, K.R.; Havir, E.A. Phenylalanine ammonia-lyase (1981), Biochem. Plants, 7, 577-625.
[Jorrin 1988] Jorrin, J.; Lopez-Valbuena, R.; Tena, M. Purification and properties of phenylalanine ammonia-lyase from sunflower (Helianthus annuus L.) hypocotyls (1988), Biochim. Biophys. Acta, 964, 73-82.
[Abell 1987] Abell, C.W.; Shen, R.S. Phenylalanine ammonia-lyase from the yeast Rhodotorula glutinis (1987), Methods Enzymol., 142, 242-249.
[Fritz 1976] Fritz, R.R.; Hodgins, D.S.; Abell, C.W. Phenylalanine ammonia-lyase. Induction and purification from yeast and clearance in mammals (1976), J. Biol. Chem., 251, 4646-4650.
[Jangaard 1974] Jangaard, N.O. The characterization of phenylalanine ammonia-lyase from several plant species (1974), Phytochemistry, 13, 1765-1768.
[Parkhurst 1972] Parkhurst, J.R.; Hodgins, D.S. Yeast phenylalanine ammonia-lyase. Properties of the enzyme from Sporobolomyces pararoseus and its catalytic site (1972), Arch. Biochem. Biophys., 152, 597-605.
[Hodgins 1972] Hodgins, D.S. Properties of yeast L-phenylalanine ammonia-lyase (1972), Arch. Biochem. Biophys., 149, 91-96.
[Vance 1975] Vance, C.P.; Bandoni, R.J.; Towers, G.H.N. Further observations on phenylalanine ammonia-lyase in fungi (1975), Phytochemistry, 14, 1513-1514.
[Adachi 1990] Adachi, O.; Matsushita, K.; Shinagawa, E.; Ameyama, M. Crystallization and properties of L-phenylalanine ammonia-lyase from Rhodosporidium toruloides (1990), Agric. Biol. Chem., 54, 2839-2843.
[Dahiya 1993] Dahiya, J.S. Isolation and characterization of phenylalanine ammonia-lyase enzyme from the fungus Leptosphaeria maculans (1993), Indian J. Exp. Biol., 31, 874-877.
[Alunni 2003] Alunni, S.; Cipiciani, A.; Fioroni, G.; Ottavi, L. Mechanisms of inhibition of phenylalanine ammonia-lyase by phenol inhibitors and phenol/glycine synergistic inhibitors (2003), Arch. Biochem. Biophys., 412, 170-175.
[Khan 2003] Khan, W.; Prithiviraj, B.; Smith, D.L. Chitosan and chitin oligomers increase phenylalanine ammonia-lyase and tyrosine ammonia-lyase activities in soybean leaves (2003), J. Plant Physiol., 160, 859-863.
[Trotman 2007] Trotman, R.J.; Camp, C.E.; Ben-Bassat, A.; DiCosimo, R.; Huang, L.; Crum, G.A.; Sariaslani, F.S.; Haynie, S.L. Calcium alginate bead immobilization of cells containing tyrosine ammonia lyase activity for use in the production of p-hydroxycinnamic acid (2007), Biotechnol. Prog., 23, 638-644.
[Vannelli 2007] Vannelli, T.; Xue, Z.; Breinig, S.; Qi, W.W.; Sariaslani, F.S. Functional expression in Escherichia coli of the tyrosine-inducible tyrosine ammonia-lyase enzyme from yeast Trichosporon cutaneum for production of p-hydroxycinnamic acid (2007), Enzyme Microb. Technol., 41, 413-422.
[Xue 2007] Xue, Z.; McCluskey, M.; Cantera, K.; Ben-Bassat, A.; Sariaslani, F.S.; Huang, L. Improved production of p-hydroxycinnamic acid from tyrosine using a novel thermostable phenylalanine/tyrosine ammonia lyase enzyme (2007), Enzyme Microb. Technol., 42, 58-64.
[Wall 2008] Wall, M.J.; Quinn, A.J.; DCunha, G.B. Manganese (Mn2+)-dependent storage stabilization of Rhodotorula glutinis phenylalanine ammonia-lyase activity (2008), J. Agric. Food Chem., 56, 894-902.
[Verhoef 2010] Verhoef, S.; Ballerstedt, H.; Volkers, R.J.; de Winde, J.H.; Ruijssenaars, H.J. Comparative transcriptomics and proteomics of p-hydroxybenzoate producing Pseudomonas putida S12: novel responses and implications for strain improvement (2010), Appl. Microbiol. Biotechnol., 87, 679-690.
[Hsieh 2010] Hsieh, L.S.; Ma, G.J.; Yang, C.C.; Lee, P.D. Cloning, expression, site-directed mutagenesis and immunolocalization of phenylalanine ammonia-lyase in Bambusa oldhamii (2010), Phytochemistry, 71, 1999-2009.
[MacDonald 2016] MacDonald, M.C.; Arivalagan, P.; Barre, D.E.; MacInnis, J.A.; DCunha, G.B. Rhodotorula glutinis phenylalanine/tyrosine ammonia lyase enzyme catalyzed synthesis of the methyl ester of para-hydroxycinnamic acid and its potential antibacterial activity (2016), Front. Microbiol., 7, 281 .
[Dressen 2017] Dressen, A.; Hilberath, T.; Mackfeld, U.; Billmeier, A.; Rudat, J.; Pohl, M. Phenylalanine ammonia lyase from Arabidopsis thaliana (AtPAL2) A potent MIO-enzyme for the synthesis of non-canonical aromatic alpha-amino acids Part I Comparative characterization to the enzymes from Petroselinum crispum (PcPAL1) and Rhodosporidium to the enzymes from Petroselinum crispum (PcPAL1) and Rhodosporidium toruloides (RtPAL) (2017), J. Biotechnol., 258, 148-157 .
[Castaneda 2015] Castaneda, M.T.; Adachi, O.; Hours, R.A. Reduction of L-phenylalanine in protein hydrolysates using L-phenylalanine ammonia-lyase from Rhodosporidium toruloides (2015), J. Ind. Microbiol. Biotechnol., 42, 1299-1307 .
[Jun 2018] Jun, S.Y.; Sattler, S.A.; Cortez, G.S.; Vermerris, W.; Sattler, S.E.; Kang, C. Biochemical and structural analysis of substrate specificity of a phenylalanine ammonia-lyase (2018), Plant Physiol., 176, 1452-1468 .
[Kong 2015] Kong, J. Phenylalanine ammonia-lyase, a key component used for phenylpropanoids production by metabolic engineering (2015), RSC Adv., 5, 62587-62603 .